MNXR151990: (+)-dihydrokaempferol 3',5'-hydroxylase

Reaction: (2R,3R)-dihydrokaempferol + 2 a reduced flavin + 2 O2 = 2 an oxidized flavin + (2R,3R)-dihydromyricetin + 2 H2O
Not balanced or not checked.
Compounds:
- (2R,3R)-dihydrokaempferol (MNXM1125; chebi:15401), C15H12O6, charge 0, SMILES O=C1C2=C(O)C=C(O)C=C2O[C@H](C2=CC=C(O)C=C2)[C@H]1O
- a reduced flavin (MNXM728238; chebi:62787), C12H11N4O2*, charge 0, SMILES [*]N1C2=CC(C)=C(C)C=C2NC2=C1NC(=O)NC2=O
- O2 (MNXM735438; chebi:15379), O2, charge 0, SMILES O=O
- an oxidized flavin (MNXM729100; chebi:60531), C12H8N4O2*, charge -1, SMILES [*]N1C2=CC(C)=C(C)C=C2N=C2C(=O)[N-]C(=O)N=C21
- (2R,3R)-dihydromyricetin (MNXM733711; chebi:28429), C15H12O8, charge 0, SMILES O=C1C2=C(O)C=C(O)C=C2O[C@H](C2=CC(O)=C(O)C(O)=C2)[C@H]1O
- H2O (WATER; mnx:WATER), H2O, charge 0, SMILES [H]O[H]
EC numbers: 1.14.14.81 (flavonoid 3',5'-hydroxylase)

The same reaction in each source database:
- MetaCyc RXN-7782 ((+)-dihydrokaempferol 3',5'-hydroxylase): (+)-dihydrokaempferol + 2 dioxygen + 2 a reduced [NADPH-hemoprotein reductase] => (+)-dihydromyricetin + 2 an oxidized [NADPH-hemoprotein reductase] + 2 H2O + H+
